MMP25 (Homo sapiens): relations recorded in Comparative Toxicogenomics Database
Gene-to-gene relations here were derived automatically, often by joining two papers through a shared chemical. They need not mean that one gene acts on the other.

MMP25 has its expression controlled by NOG [PMID 27188386]; TGFB1 [PMID 30165855].
MMP25 is affected by 17beta-estradiol [PMID 30165855]; Benzo[k]fluoranthene [PMID 21635667]; Copper [PMID 25167922]; N(alpha)-methyl-L-tryptophan [PMID 31054353]; N-acetyl-L-cysteine [PMID 21635667]; SB 203580 [PMID 21635667]; all-trans-retinoic acid [PMID 23724009, 33167477]; aristolochic acid A [PMID 33212167]; benzo[a]pyrene [PMID 27901495]; bisphenol A [PMID 31601247]; cisplatin [PMID 27392435]; diuron [PMID 35967413]; dorsomorphin [PMID 27188386]; entinostat [PMID 26272509, 27188386]; hydralazine [PMID 17183730]; organoselenium compound [PMID 25167922]; ozone [PMID 35430440]; silicon dioxide [PMID 25895662]; valproic acid [PMID 17183730]; vanadyl sulfate [PMID 16330358].